Organism: Homo sapiens
Source: PanglaoDB, cell type

Members (20):
ALPL, ESRP1, FGF4, GATA2, HK2, MSH2, NANOG, NAP1L1, NCOA5, POU5F1, PRDM14, PRMT8, SOX2, SPN, TERF1, TERT, TEX19, TRIM32, ZFX, ZNF296

Category: Pluripotent stem cells